Oxazepam
Homo sapiens, Comparative Toxicogenomics Database, MeSH D010076

Interactions in context:
- UGT1A9 protein results in increased metabolism of Oxazepam (PMID 12386133)
- UGT2B15 protein results in increased metabolism of Oxazepam (PMID 12386133)
- UGT2B15 protein SNP results in increased metabolism of Oxazepam (PMID 12386133)
- UGT2B7 protein results in increased glucuronidation of Oxazepam (PMID 7773302)
- UGT2B7 protein results in increased metabolism of Oxazepam (PMID 12386133)

Effects on cell and tissue processes:
- Oxazepam promotes the reaction [[IL6 protein co-treated with HGF protein co-treated with TGFA protein] results in increased DNA biosynthetic process], in Hepatocytes, Cells, Cultured (PMID 27530964)
